EC 3.4.24.47: horrilysin (BRENDA)
Reaction: Cleavage of only the single bond Ala14-/-Leu in the insulin B chain, Ser12-/-Leu in the A chain, and Ile-/-Gly, Pro-/-Ala, and Ser-/-Trp in melittin
Class: Hydrolases > Acting on peptide bonds (peptidases) > Metalloendopeptidases
Synonyms: Crotalus horridus metalloendopeptidase, Hemorrhagic proteinase IV, Proteinase, Crotalus horridus horridus venom hemorrhagic, HP-IV

Civello, D.J.; Duong, H.L.; Geren, C.R. Isolation and characterization of a hemorrhagic proteinase from timber rattlesnake venom (1983), Biochemistry, 22, 749-755.
Organisms: Crotalus horridus horridus
Protein: Timber rattlesnake
Natural substrates and products: hemorrhage inducing toxin
Substrates and products: casein + H2O -> ? (denatured casein, poor substrate); Hemoglobin + H2O -> ? (poor substrate); hide powder azure + H2O -> ?
Metals and ions: Ca2+ (zinc and calcium containing metalloproteinase, no activation by added Ca2+); Mg2+ (0.14 mol/mol enzyme); Zn2+ (1 mol zinc/mol enzyme); Zn2+ (zinc and calcium containing metalloproteinase)
Inhibitors (-): 1,10-phenanthroline; dithiothreitol; EDTA; no inhibition by alpha1-antitrypsin, N-ethylmaleimide, iodoacetamide, phenylmethylsulfonylfluoride, egg white or soybean trypsin inhibitor
Source tissue: venom
Post-translational modification: no glycoprotein
Subunits: monomer (1 * 56000, Crotalus horridus horridus, SDS-PAGE)
Molecular weight: amino acid composition compared to other rattlesnake venom proteins; 52000 Da (Crotalus horridus horridus, gel filtration); 56000 Da (1 * 56000, Crotalus horridus horridus, SDS-PAGE)
pH optimum: pI: 5.1; 7.5 (hide powder azure as substrate, 0.2 M Tris buffer)
Temperature optimum: 37 °C (assay at)
Stability: Extensive dialysis against distilled water inactivates, incubation with Zn2+, Ca2+ or Mg2+ fails to reconstitute activity; Stable to dialysis against 0.2 M Tris buffer, pH 7.5
Storage: -20°C, in either lyophilized or frozen state, at least 3 years

Civello, D.J.; Moran, J.B.; Geren, C.R. Substrate specificity of a hemorrhagic proteinase from timber rattlesnake venom (1983), Biochemistry, 22, 755-762.
Organisms: Crotalus horridus horridus
Protein: Timber rattlesnake
Substrates and products: Basement membrane preparation + H2O -> ? (from glomeruli); Bee venom melittin + H2O -> ? (cleaves at Ile2-Gly3, Pro14-Ala15, Ser18-Trp19); casein + H2O -> ? (denatured casein, poor substrate); Collagen + H2O -> ? (poor substrate); Fibrin + H2O -> ? (thrombin-induced fibrin, hydrolysis of alpha chain); Fibrinogen + H2O -> Hydrolyzed fibrinogen (hydrolysis of alpha and beta chain); Hemoglobin + H2O -> ? (poor substrate); Hide powder + H2O -> ? (from cow, hydrolysis at 20% the rate of cow hide powder azure); hide powder azure + H2O -> ? (from cow); substrate specificity; no substrates are elastin (as elastin-orcein or elastin-congo red); no substrates are keratin (as keratin azure); no substrates are N-carbobenzoxy-Ser-Leu-NH2, N-carbobenzoxy-Ala-Leu-NH2, N-carbobenzoxy-Ile-Gly-NH2, N,N-dimethylcasein, N,N-dimethylhemoglobin or several dipeptides; Oxidized insulin A-chain + H2O -> Hydrolyzed oxidized insulin A-chain (cleavage site: Ser12-Leu13); Oxidized insulin B-chain + H2O -> Hydrolyzed oxidized insulin B-chain (cleavage site: Ala14-Leu15)
Metals and ions: Ca2+; Zn2+ (1 mol zinc/mol enzyme); Zn2+ (activation, 1 mM Zn2+ doubles activity vs. glomerulus basement membrane preparation)
Source tissue: venom
Temperature optimum: 37 °C (assay at)

Bjarnason, J.B.; Fox, J.W. Horrilysin (2004), Handbook Of Proteolytic Enzymes(Barrett,A. J. ,Rawlings,N. D. ,Woessner,J. F. ,Eds. )Academic Press, 1, 681-682.
Organisms: Crotalus horridus horridus
Substrates and products: collagen I + H2O -> ?; cow hide powder + H2O -> ? (hydrolysis only at 20% of the rate at which hide powder azure is hydrolyzed); Denatured casein + H2O -> ?; Fibrin + H2O -> ? (degradation of the alpha chain); Fibrinogen + H2O -> ? (rapid digestion of the Aalpha chain followed by a slower degradation of the Bbeta chain); glomerular basement membrane + H2O -> ? (catalysis of the complete solubilization); Hemoglobin + H2O -> ?; hide powder azure + H2O -> ?; insulin + H2O -> ? (cleavage of the Val-Glu-Ala15-Leu16-Tyr-Leu bond of the B chain and Val-Cys-Ser12-Leu13-Tyr-Gly bond of the A chain); Melittin + H2O -> ? (cleavage at the Ile2-Gly3, Pro14-Ala15 and Ser18-Trp19 bonds); no cleavage of various unblocked dipeptides and the doubly blocked dipeptides Z-Ser-Leu-NH2, Z-Ala-Leu-NH2 and Z-Ile-Gly-NH2
Source tissue: venom
Subunits: monomer
Molecular weight: 57000 Da (SDS-PAGE)
Purification: by two step column chromatography
Application: medicine (horrilysin possesses hemorrhagic and lethal activities)
Names used: Hemorrhagic proteinase IV; HP-IV